Ligand: Ccl3
Organism: Mus musculus
Protein name: C-C motif chemokine 3

Receptors in cell-cell communication lists:
1. Ccr5 (C-C chemokine receptor type 5): listed by Baccin 2020, Cain 2020, CellChatDB v2, CellTalkDB, Ding 2016, NicheNet v1, OmniPath ligrecextra, Yuzwa 2016; CCL signalling; secreted signaling; KEGG: mmu04060; stimulation; Chemokine; secreted ligand; curators' verdict: correct; PMID 23059626, 9139699, 10364178, 20219869, 11170631, 9468473, 9334377, 12964882, 10477718, 11734558, 11449371, 11700073, 9169459, 9790730, 22633458, 16298345, 10699158, 15075201, 23765404
2. Ackr2 (Atypical chemokine receptor 2): listed by Baccin 2020, Cain 2020, CellChatDB v2, CellTalkDB, ConnectomeDB2025, NicheNet v1, OmniPath ligrecextra; CCL signalling; secreted signaling; inferred from the human pair; predicted; Chemokine; secreted ligand; curators' verdict: incorrect; PMID 26740381, 9139699, 14723600, 9405404, 10364178, 22633458, 25297873, 29637711, 10699158
3. Ccr1 (C-C chemokine receptor type 1): listed by Baccin 2020, Cain 2020, CellChatDB v2, CellTalkDB, NicheNet v1, OmniPath ligrecextra, Yuzwa 2016; CCL signalling; secreted signaling; KEGG: mmu04060; stimulation; Chemokine; secreted ligand; curators' verdict: correct; PMID 23059626, 8530354, 7622448, 12381680, 20219869, 11170631, 7545673, 10660125, 9115216, 10202040, 11449371, 9687537, 9169459, 10910894, 22633458, 10498628, 9336350, 10699158, 9624164, 10488147, 23765404, 9207005, 10734056
4. Ccr3 (Probable C-C chemokine receptor type 3): listed by Baccin 2020, Cain 2020, CellTalkDB, ConnectomeDB2025, NicheNet v1, OmniPath ligrecextra, Yuzwa 2016; predicted; stimulation; Chemokine; secreted ligand; curators' verdict: not expressed; PMID 9139699, 7594543, 7622448, 22633458, 11449371, 24218476
5. Ccr4 (C-C chemokine receptor type 4): listed by Baccin 2020, NicheNet v1, OmniPath ligrecextra; predicted; stimulation; Chemokine; secreted ligand; curators' verdict: not expressed; PMID 8573157
6. Ackr4 (Atypical chemokine receptor 4): listed by NicheNet v1, Yuzwa 2016; predicted
7. Cnot6 (CCR4-NOT transcription complex subunit 6): listed by Cain 2020, Yuzwa 2016
8. Cxcr5 (C-X-C chemokine receptor type 5): listed by NicheNet v1, Yuzwa 2016; predicted
9. Ccr1l1 (C-C chemokine receptor 1-like protein 1): listed by CellChatDB v2; CCL signalling; secreted signaling; KEGG: mmu04060